EC 4.1.2.4: deoxyribose-phosphate aldolase (BRENDA) (part 1 of 3)
Reaction: 2-deoxy-D-ribose 5-phosphate = D-glyceraldehyde 3-phosphate + acetaldehyde
Class: Lyases > Carbon-carbon lyases > Aldehyde-lyases
Synonyms: 2-deoxy-D-ribose 5-phosphate aldolase, 2-deoxy-D-ribose-5-phosphate aldolase, 2-deoxyribose 5-phosphate aldolase, 2-Deoxyribose-5-phosphate aldolase, aldolase, deoxyribo, CGI-26, D-2-deoxyribose-5-phosphate aldolase, DeoC, Deoxyriboaldolase, deoxyribose 5-phosphate aldolase, deoxyribose phosphate aldolase-like protein, Deoxyribose-5-phosphate aldolase, deoxyribose-phosphate aldolase, DERA, DPA, DR aldolase, Phosphodeoxyriboaldolase, TgDPA, Tk-DeoC, TK2104, TtDERA
BRENDA pathways: purine metabolism
KEGG pathways: Pentose phosphate pathway
MetaCyc pathways: 2-deoxy-D-ribose degradation I; 2-deoxy-alpha-D-ribose 1-phosphate degradation

Valentin-Hansen, P.; Boetius, F.; Hammer-Jespersen, K.; Svendsen, I. The primary structure of Escherichia coli K12 2-deoxyribose 5-phosphate aldolase (1982), Eur. J. Biochem., 125, 561-566.
Organisms: Escherichia coli
Protein: K 12
Reaction and mechanism: 2-deoxy-D-ribose 5-phosphate = D-glyceraldehyde 3-phosphate + acetaldehyde (Schiff base intermediate)
Substrates and products: 2-deoxy-D-ribose 5-phosphate -> D-glyceraldehyde 3-phosphate + acetaldehyde
Subunits: dimer (2 * 27200, the enzyme exists as monomer and as dimer, SDS-PAGE); dimer (2 * 27737, enzyme exists as monomer and as dimer, calculation from DNA sequence); monomer (1 * 27200, the enzyme exists as monomer and as dimer, SDS-PAGE); monomer (1 * 27737, enzyme exists as monomer and as dimer, calculation from DNA sequence)
Molecular weight: 27200 Da (1 * 27200, the enzyme exists as monomer and as dimer, SDS-PAGE); 27200 Da (2 * 27200, the enzyme exists as monomer and as dimer, SDS-PAGE); 27737 Da (1 * 27737, enzyme exists as monomer and as dimer, calculation from DNA sequence); 27737 Da (2 * 27737, enzyme exists as monomer and as dimer, calculation from DNA sequence); 33000 Da (monomeric form, gel filtration in 10 mM Tris/HCl containing 50 mM KCl and 2 mM EDTA); 50000 Da (dimeric form, gel filtration in 50 mM potassium phosphate buffer, pH 7.5)

Wilton, D.C. Acrolein, an irreversible active-site-directed inhibitor of deoxyribose 5-phosphate aldolase? (1976), Biochem. J., 153, 495-497.
Organisms: Salmonella enterica subsp. enterica serovar Typhimurium
Substrates and products: 2-deoxy-D-ribose 5-phosphate -> D-glyceraldehyde 3-phosphate + acetaldehyde
Inhibitors (-): acrolein (irreversible, no inactivation after prolonged incubation with glycidol phosphate and glycidaldehyde)

Hoffee, P. Deoxyribose-5-phosphate aldolase from Salmonella typhimurium (1975), Methods Enzymol., 42C, 276-279.
Organisms: Salmonella enterica subsp. enterica serovar Typhimurium
Protein: ATCC 15277
Substrates and products: 2-deoxy-D-ribose 5-phosphate -> D-glyceraldehyde 3-phosphate + acetaldehyde (specific for 2-deoxy-D-ribose 5-phosphate); D-glyceraldehyde 3-phosphate + acetaldehyde -> 2-deoxy-D-ribose 5-phosphate
KM: 0.1 mM for 2-deoxy-D-ribose 5-phosphate; 0.6 mM for D-glyceraldehyde 3-phosphate; 3.5 mM for acetaldehyde
Specific activity: 55 µmol/min/mg
Subunits: dimer (2 * 28500, SDS-PAGE)
Molecular weight: 28500 Da (2 * 28500, SDS-PAGE); 57000 Da
pH optimum: 7.3-8.4
Stability: not stable to freezing. Loses all activity when frozen and thawed
Storage: 4°C, in ammonium sulfate solution, stable

Hoffee, P.; Snyder, P.; Shushak, C.; Jargiello, P. Deoxyribose-5-phosphate aldolase: subunit structure and composition of active site lysine region (1974), Arch. Biochem. Biophys., 164, 736-742.
Organisms: Salmonella enterica subsp. enterica serovar Typhimurium
Substrates and products: 2-deoxy-D-ribose 5-phosphate -> D-glyceraldehyde 3-phosphate + acetaldehyde
Subunits: dimer (2 * 28500, SDS-PAGE); dimer (composition of the active site Lys region)
Molecular weight: 28500 Da (2 * 28500, SDS-PAGE)

Jedziniak, J.A.; Lionetti, F.J. Purification and properties of deoxyriboaldolase from human erythrocytes (1970), Biochim. Biophys. Acta, 212, 478-487.
Organisms: Homo sapiens
Substrates and products: 2-deoxy-D-ribose 5-phosphate -> D-glyceraldehyde 3-phosphate + acetaldehyde; D-glyceraldehyde 3-phosphate + acetaldehyde -> 2-deoxy-D-ribose 5-phosphate
Activators (+): 2-oxoglutarate (activates); citrate (activates); fumarate (weakly activates); malate (activates); Maleate (activates); succinate (activates)
Specific activity: 0.07 µmol/min/mg
Source tissue: erythrocyte
Molecular weight: 70000 Da (gel filtration)
pH optimum: 6.5
pH range: 6-7 (pH 6: about 35% of maximal activity, pH 7: about 60% of maximal activity)
Stability: stabilization by 0.01 M MgCl2 or sulfhydryl reagents

Hoffee, P.A. 2-Deoxyribose-5-phosphate aldolase of Salmonella typhimurium: purification and properties (1968), Arch. Biochem. Biophys., 126, 795-802.
Organisms: Salmonella enterica subsp. enterica serovar Typhimurium
Reaction and mechanism: 2-deoxy-D-ribose 5-phosphate = D-glyceraldehyde 3-phosphate + acetaldehyde (forms a Schiff base intermediate with the substrate acetaldehyde)
Substrates and products: 2-deoxy-D-ribose 5-phosphate -> D-glyceraldehyde 3-phosphate + acetaldehyde; D-glyceraldehyde 3-phosphate + acetaldehyde -> 2-deoxy-D-ribose 5-phosphate
Inhibitors (-): NaBH4
KM: 0.1 mM for 2-deoxy-D-ribose 5-phosphate; 0.6 mM for D-glyceraldehyde 3-phosphate; 3.5 mM for acetaldehyde
Specific activity: 58.3 µmol/min/mg
Molecular weight: 57300 Da (equilibrium sedimentation)
pH optimum: 7.3-8.4

Groth, D.P. Deoxyribose 5-phosphate aldolase. II. Purification and properties of the rat liver enzyme (1967), J. Biol. Chem., 242, 155-159.
Organisms: Rattus norvegicus
Natural substrates and products: D-Glyceraldehyde 3-phosphate + acetaldehyde -> ? (the enzyme may have an important role as a source of 2-deoxyribose 5-phosphate for deoxynucleotide synthesis in rat liver)
Substrates and products: 2-deoxy-D-ribose 5-phosphate -> D-glyceraldehyde 3-phosphate + acetaldehyde; D-glyceraldehyde 3-phosphate + acetaldehyde -> 2-deoxy-D-ribose 5-phosphate
Activators (+): adipate (activates); cis-aconitate (activates); citrate (no activity in absence of the activator); DL-isocitrate (activates); fumarate (activates); Fumarate monomethyl ester (activates); Glutarate (activates); malate (activates); succinate (activates); tricarballylate (activates)
KM: 0.17 mM for 2-deoxy-D-ribose 5-phosphate; 0.2 mM for D-glyceraldehyde 3-phosphate; 0.267 mM for acetaldehyde
Specific activity: 1.775 µmol/min/mg
Source tissue: liver
Molecular weight: 253000 Da (monomeric form, sucrose density gradient centrifugation); 535000 Da (dimeric form, sucrose density gradient centrifugation); 700000 Da (trimeric form, sucrose density gradient centrifugation)

Groth, D.P. Deoxyribose 5-phosphate aldolase (1966), Methods Enzymol., 9, 549-554.
Organisms: Rattus norvegicus
Substrates and products: 2-deoxy-D-ribose 5-phosphate -> D-glyceraldehyde 3-phosphate + acetaldehyde; D-glyceraldehyde 3-phosphate + acetaldehyde -> 2-deoxy-D-ribose 5-phosphate
Activators (+): citrate (no activity in absence of the activator); Glutarate (activates); succinate (activates)
KM: 0.17 mM for 2-deoxy-D-ribose 5-phosphate; 0.2 mM for D-glyceraldehyde 3-phosphate; 0.267 mM for acetaldehyde
Source tissue: liver
Molecular weight: 253000 Da (monomeric form, sucrose density gradient centrifugation)
pH optimum: 7.4-7.5 (with deoxyribose 5-phosphhate in either Tris or phosphate buffer)

Hoffee, P.; Rosen, O.M.; Horecker, B.L. Deoxyribose 5-phosphate aldolase. I. Lactobacillus plantarum (1966), Methods Enzymol., 9, 545-549.
Organisms: Lactiplantibacillus plantarum
Substrates and products: 2-deoxy-D-ribose 5-phosphate -> D-glyceraldehyde 3-phosphate + acetaldehyde; D-Erythrose + acetaldehyde -> 2,3,4,5-Trihydroxypentanal; D-Erythrose 4-phosphate + acetaldehyde -> ?; D-glyceraldehyde 3-phosphate + acetaldehyde -> 2-deoxy-D-ribose 5-phosphate; D-glyceraldehyde 3-phosphate + propionaldehyde -> 2-methyl-2-deoxypentose phosphate; D-ribose 5-phosphate -> ?; Glyceraldehyde phosphate + acetaldehyde -> Hydroxyacetaldehyde + glyceraldehyde 3-phosphate; L-Glyceraldehyde 3-phosphate + acetaldehyde -> Glyceraldehyde + acetaldehyde
Activators (+): acetate (activates); Glutarate (activates); Isobutanoate (activates); Maleate (activates); malonate (activates); propionate (activates); succinate (activates)
pH optimum: 6.3

Rosen, O.M.; Hoffee, P.; Horecker, B.L. The mechanism of action of aldolases. VII. Formation of a 2-methyl-2-deoxypentose catalyzed by deoxyribose 5-phosphate aldolase (1965), J. Biol. Chem., 240, 1517-1524.
Organisms: Lactiplantibacillus plantarum
Reaction and mechanism: 2-deoxy-D-ribose 5-phosphate = D-glyceraldehyde 3-phosphate + acetaldehyde (mechanism)
Substrates and products: 2-deoxy-D-ribose 5-phosphate -> D-glyceraldehyde 3-phosphate + acetaldehyde; D-glyceraldehyde 3-phosphate + acetaldehyde -> 2-deoxy-D-ribose 5-phosphate
KM: 0.71 mM for D-glyceraldehyde 3-phosphate; 1.1 mM for acetaldehyde

Racker, E. Enzymatic synthesis and breakdown of desoxyribose phosphate (1951), J. Biol. Chem., 196, 347-365.
Organisms: Escherichia coli, Escherichia coli 4157
Protein: 4157 [Escherichia coli, Escherichia coli 4157]
Natural substrates and products: D-Glyceraldehyde 3-phosphate + acetaldehyde -> ? (biosynthesis of deoxyribose 5-phosphate) [Escherichia coli, Escherichia coli 4157]
Substrates and products: 2-deoxy-D-ribose 5-phosphate -> D-glyceraldehyde 3-phosphate + acetaldehyde [Escherichia coli, Escherichia coli 4157]; D-glyceraldehyde 3-phosphate + acetaldehyde -> 2-deoxy-D-ribose 5-phosphate [Escherichia coli, Escherichia coli 4157]
Inhibitors (-): Chloral hydrate [Escherichia coli]; hydroxylamine [Escherichia coli]; Octanol [Escherichia coli]; propionaldehyde [Escherichia coli]
pH optimum: 6-8 (active in the range without exhibiting a sharp optimum) [Escherichia coli]
Thermal stability: 58 °C (3 min, small loss of activity) [Escherichia coli]; 70 °C (rapid inactivation above) [Escherichia coli]
Storage: -20°C, stable for 1 year [Escherichia coli]

Cocks, B.G.; Brake, F.A.; Mitchell, A.; Finch, L.R. Enzymes of intermediary carbohydrate metabolism in Ureaplasma urealyticum and Mycoplasma mycoides subsp. mycoides (1985), J. Gen. Microbiol., 131, 2129-2135.
Organisms: Mycoplasma mycoides, Ureaplasma urealyticum
Natural substrates and products: 2-deoxy-D-ribose 5-phosphate -> ? (enzyme of the intermediary carbohydrate metabolism) [Ureaplasma urealyticum, Mycoplasma mycoides]
Substrates and products: 2-deoxy-D-ribose 5-phosphate -> D-glyceraldehyde 3-phosphate + acetaldehyde [Ureaplasma urealyticum, Mycoplasma mycoides]

Odelson, D.A.; Patterson, M.A.; Hespell, R.B. Periplasmic enzymes in Bdellovibrio bacteriovorus and Bdellovibrio stolpii (1982), J. Bacteriol., 151, 756-763.
Organisms: Bacteriovorax stolpii, Bacteriovorax stolpii UKi2, Bdellovibrio bacteriovorus, Bdellovibrio bacteriovorus 109J
Protein: UKi2 [Bacteriovorax stolpii, Bacteriovorax stolpii UKi2]; 109J [Bdellovibrio bacteriovorus, Bdellovibrio bacteriovorus 109J]
Substrates and products: 2-deoxy-D-ribose 5-phosphate -> D-glyceraldehyde 3-phosphate + acetaldehyde [Bdellovibrio bacteriovorus, Bacteriovorax stolpii, Bacteriovorax stolpii UKi2, Bdellovibrio bacteriovorus 109J]
Localisation: periplasm [Bdellovibrio bacteriovorus, Bacteriovorax stolpii]

Lincoln, D.W.; Hoffee, P. Deoxyribose 5-phosphate aldolase: an enzyme that peaks in the G2 phase of rat hepatoma cells (1979), Arch. Biochem. Biophys., 193, 392-397.
Organisms: Rattus norvegicus
Natural substrates and products: 2-deoxy-D-ribose 5-phosphate -> ? (the enzyme may play a role in lowering the pools of deoxyribonucleotides in the late G2/M phase of the cell cycle); activity peaks in the late G2 phase, followed by a rapid decline during mitosis
Substrates and products: 2-deoxy-D-ribose 5-phosphate -> D-glyceraldehyde 3-phosphate + acetaldehyde
Source tissue: Novikoff hepatoma cell (Activity peaks in the late G2 phase, followed by a rapid decline during mitosis)

Hespell, R.B.; Odelson, D.A. Metabolism of RNA-ribose by Bdellovibrio bacteriovorus during intraperiplasmic growth on Escherichia coli (1978), J. Bacteriol., 136, 936-946.
Organisms: Bdellovibrio bacteriovorus, Bdellovibrio bacteriovorus 109J, Escherichia coli
Protein: 109J [Bdellovibrio bacteriovorus, Bdellovibrio bacteriovorus 109J]
Substrates and products: 2-deoxy-D-ribose 5-phosphate -> D-glyceraldehyde 3-phosphate + acetaldehyde [Escherichia coli, Bdellovibrio bacteriovorus, Bdellovibrio bacteriovorus 109J]

Jargiello, P.; Sushak, C.; Hoffee, P. 2-Deoxyribose-5-phosphate aldolase: isolation and characterization of proteins genetically modified in the active site region (1976), Arch. Biochem. Biophys., 177, 630-641.
Organisms: Salmonella enterica subsp. enterica serovar Typhimurium
Protein: wild-type and mutant strains with missense mutations and nonsense mutations
Reaction and mechanism: 2-deoxy-D-ribose 5-phosphate = D-glyceraldehyde 3-phosphate + acetaldehyde (Schiff base intermediate)
Substrates and products: 2-deoxy-D-ribose 5-phosphate -> D-glyceraldehyde 3-phosphate + acetaldehyde
KM: Km-values of the wild-type strain and mutant strains with missense mutations and nonsense mutations

Corina, D.L.; Wilton, D.C. An apparent lack of stereospecificity in the reaction catalyzed by deoxyribose 5-phosphate aldolase due to methyl-group rotation and enolization before product release (1976), Biochem. J., 157, 573-576.
Organisms: Salmonella enterica subsp. enterica serovar Typhimurium
Reaction and mechanism: 2-deoxy-D-ribose 5-phosphate = D-glyceraldehyde 3-phosphate + acetaldehyde (complete equilibration of the methyl-group protons of the product, acetaldehyde, occurs before its release from the enzyme surface)
Substrates and products: 2-deoxy-D-ribose 5-phosphate -> D-glyceraldehyde 3-phosphate + acetaldehyde

Jargiello, P.; Stern, M.D.; Hoffee, P. 2-Deoxyribose 5-phosphate aldolase: genetic analyses of structure (1974), J. Mol. Biol., 88, 671-691.
Organisms: Salmonella enterica subsp. enterica serovar Typhimurium
Substrates and products: 2-deoxy-D-ribose 5-phosphate -> D-glyceraldehyde 3-phosphate + acetaldehyde
Cloning: genetic analysis of structure

Sgarella, F.; del Corso, A.; Tozzi, M.G.; Camici, M. Deoxyribose 5-phosphate aldolase of Bacillus cereus: purification and properties (1992), Biochim. Biophys. Acta, 1118, 130-133.
Organisms: Bacillus cereus
Protein: NCIB 8122
Substrates and products: 2-deoxy-D-ribose 5-phosphate -> D-glyceraldehyde 3-phosphate + acetaldehyde
Inhibitors (-): insensitive to EDTA; p-hydroxymercuribenzoate (2-mercaptoethanol or dithiothreitol prevent inactivation)
KM: 0.44 mM for 2-deoxy-D-ribose 5-phosphate
Source tissue: culture condition:deoxyribonucleoside-induced cell (induced by growth on deoxyribonucleosides)
Subunits: dimer (2 * 26300, SDS-PAGE)
Molecular weight: 26300 Da (2 * 26300, SDS-PAGE); 53700 Da (gel filtration)
pH stability: citrate stabilizes below pH 6.5; 6.5-10.6 (optimal stability in the range); 7.5 (stable for several months)
Stability: citrate stabilizes below pH 6.5
Storage: 4°C, stable for 1 month

Sgarella, F.; Poddie, F.P.A.; Meloni, M.A.; Sciola, L.; Pippia, P.; Tozzi, M.G. Chanelling of deoxyribose moiety of exogenous DNA into carbohydrate metabolism: role of deoxyriboaldolase (1997), Comp. Biochem. Physiol. B, 117, 253-257.
Organisms: Bacillus cereus, Equus asinus, Equus caballus, Gallus gallus, Homo sapiens, Oryctolagus cuniculus, Rattus norvegicus, Sus scrofa, Bos taurus, Ovis aries
Protein: calf [Bos taurus]; lamb and adult [Ovis aries]
Natural substrates and products: 2-deoxy-D-ribose 5-phosphate -> ? [Rattus norvegicus]; 2-deoxy-D-ribose 5-phosphate -> ? (the induction of enzyme in anaerobic conditions may be considered as a reaction of the bacterial cell to the low energy yield of the sugar fermentation, leading to a more efficient chanelling of deoxyribose 5-phosphate into glycolysis) [Bacillus cereus]
Substrates and products: 2-deoxy-D-ribose 5-phosphate -> D-glyceraldehyde 3-phosphate + acetaldehyde [Gallus gallus, Homo sapiens, Rattus norvegicus, Sus scrofa, Bos taurus, Oryctolagus cuniculus, Ovis aries, Bacillus cereus, Equus caballus, Equus asinus]
Source tissue: fibroblast [Rattus norvegicus]; liver [Gallus gallus, Rattus norvegicus, Sus scrofa, Bos taurus, Oryctolagus cuniculus, Ovis aries, Bacillus cereus, Equus caballus, Equus asinus]; lymphocyte [Homo sapiens]; SGS cell [Rattus norvegicus]; WISH cell [Homo sapiens]

Stura, E.A.; Ghosh, S.; Garcia-Junceda, E.; Chen, L.; Wong, C.H.; Wilson, I.A. Crystallization and preliminary crystallographic data for class I deoxyribose-5-phosphate aldolase from Escherichia coli: an application of reverse screening (1995), Proteins Struct. Funct. Genet., 22, 67-72.
Organisms: Escherichia coli
Substrates and products: 2-deoxy-D-ribose 5-phosphate -> D-glyceraldehyde 3-phosphate + acetaldehyde; D-glyceraldehyde 3-phosphate + acetaldehyde -> 2-deoxy-D-ribose 5-phosphate

Tozzi, M.G.; Sgarrella, F.; Barsacchi, D.; Ipata, P.L. Induction of deoxyribose-5-phosphate aldolase of Bacillus cereus by deoxyribonucleosides (1984), Biochem. Int., 9, 319-325.
Organisms: Bacillus cereus
Natural substrates and products: 2-deoxy-D-ribose 5-phosphate -> ? (deoxyribonucleosides, but not ribonucleosides, induce the enzyme, thus allowing the sugar moiety of exogenous deoxyribonucleosides to be utilized as an energy source)
Substrates and products: 2-deoxy-D-ribose 5-phosphate -> D-glyceraldehyde 3-phosphate + acetaldehyde

Barbas, C.F.; Wang, Y.F.; Wong, C.H. Deoxyribose-5-phosphate aldolase as a synthetic catalyst (1990), J. Am. Chem. Soc., 112, 2013-2014.
Organisms: Escherichia coli
Substrates and products: 2-deoxy-D-ribose 5-phosphate -> D-glyceraldehyde 3-phosphate + acetaldehyde; D-glyceraldehyde 3-phosphate + acetaldehyde -> 2-deoxy-D-ribose 5-phosphate; D-glyceraldehyde 3-phosphate + propionaldehyde -> 2-methyl-2-deoxypentose phosphate; Isobutyraldehyde + acetone -> (S)-4-Hydroxy-5-methylhexan-2-one; Isobutyraldehyde + fluoroacetone -> (S)-1-Fluoro-3-hydroxy-4-methylhexan-2-one; L-Glyceraldehyde 3-phosphate + acetaldehyde -> Glyceraldehyde + acetaldehyde
kcat: 521 s-1 for 2-deoxy-D-ribose 5-phosphate
pH optimum: 7.5
pH stability: 7.5 (25°C, stable for 10 days)
Thermal stability: 25 °C (pH 7.5, stable for 10 days)
Application: synthesis (stereocontrolled aldol condensation of 3-hydroxy aldehydes and ketones)

Chen, L.; Dumas, D.P.; Wong, C.H. Deoxyribose-5-phosphate aldolase as a catalyst in asymetric aldol condensation (1992), J. Am. Chem. Soc., 114, 741-748.
Organisms: Escherichia coli
Substrates and products: 2-deoxy-D-ribose 5-phosphate -> D-glyceraldehyde 3-phosphate + acetaldehyde; D-(R)-3-Azido-2-hydroxypropanal + acetaldehyde -> 5-Azido-(2R)-methyl-2,5-dideoxy-D-ribo-furanose; D-(R)-3-Azido-2-hydroxypropanal + acetone -> 6-Azido-1,3,5-trideoxy-D-erythro-hexulose; D-(R)-3-Azido-2-hydroxypropanal + fluoroacetone -> 6-Azido-1-fluoro-1,3,5-trideoxy-D-erythro-hexulose; a new stereogenic center with 3(S) configuration is formed when acetaldehyde, fluoroacetone, or acetone. With propanal, two stereogenic centers are formed with 2(R) and 3(S) configuration
KM: 1.7 mM for acetaldehyde
Specific activity: 189 µmol/min/mg

Wong, C.H.; Garcia-Junceda, E.; Chen, L.; Blanco, O.; Gijsen, H.J.M.; Steensma, D.H. Recombinant 2-deoxyribose-5-phosphate aldolase in organic synthesis: use of sequential two-substrate and three-substrate aldol reactions (1995), J. Am. Chem. Soc., 117, 3333-3339.
Organisms: Escherichia coli, Escherichia coli DH5-alpha
Protein: strain DH5alpha [Escherichia coli, Escherichia coli DH5-alpha]
Substrates and products: (R)-3-Bromo-2-hydroxypropanal + acetaldehyde -> 5-Bromo-2-deoxyribose [Escherichia coli, Escherichia coli DH5-alpha]; 2-deoxy-D-ribose 5-phosphate -> D-glyceraldehyde 3-phosphate + acetaldehyde [Escherichia coli, Escherichia coli DH5-alpha]; 2-hydroxy-3-butenal + acetaldehyde -> 2,5,6-trideoxy-D-erythro-5-hexenose [Escherichia coli, Escherichia coli DH5-alpha]; 3-Azido-3-deoxy-erythrose + acetaldehyde -> 5-Azidohexofuranose [Escherichia coli]; 3-Chloro-2-hydroxypropanal + propionaldehyde -> 5-Chloro-2-methylribose [Escherichia coli, Escherichia coli DH5-alpha]; 3-Thioglyceraldehyde + acetaldehyde -> 2-Deoxy-5-thio-D-erythro-pentose [Escherichia coli]; sequential two-substrate and three-substrate aldol reactions [Escherichia coli, Escherichia coli DH5-alpha]
Purification: large scale [Escherichia coli]
Application: synthesis (synthesis of a variety of sugar analogs, including 2-deoxy-L-fucose and analogs, thiosugars and glycolipid precursors. The sequential aldol reaction is utilized in the synthesis of a variety of 2,4-dideoxyhexoses and 2,4,6-trideoxyhexoses) [Escherichia coli]

Horinouchi, N.; Ogawa, J.; Sakai, T.; Kawano, T.; Matsumoto, S.; Sasaki, M.; Mikami, Y.; Shimizu, S. Construction of deoxyriboaldolase-overexpressing Escherichia coli and its application to 2-deoxyribose 5-phosphate synthesis from glucose and acetaldehyde for 2'-deoxyribonucleoside production (2003), Appl. Environ. Microbiol., 69, 3791-3797.
Organisms: Klebsiella pneumoniae, Klebsiella pneumoniae B-4-4
Protein: deoC (Q7WT44) (B-4-4) [Klebsiella pneumoniae, Klebsiella pneumoniae B-4-4]
Substrates and products: 2-deoxy-D-ribose 5-phosphate <=> D-glyceraldehyde 3-phosphate + acetaldehyde [Klebsiella pneumoniae, Klebsiella pneumoniae B-4-4]
Specific activity: 2.5 µmol/min/mg (cell extract) [Klebsiella pneumoniae]
pH optimum: 7.5 (assay at) [Klebsiella pneumoniae]
Cloning: expressed in Escherichia coli [Klebsiella pneumoniae]

DeSantis, G.; Liu, J.; Clark, D.P.; Heine, A.; Wilson, I.A.; Wong, C.H. Structure-based mutagenesis approaches toward expanding the substrate specificity of D-2-deoxyribose-5-phosphate aldolase (2003), Bioorg. Med. Chem., 11, 43-52.
Organisms: Escherichia coli
Natural substrates and products: 2-deoxy-D-ribose 5-phosphate <=> D-glyceraldehyde 3-phosphate + acetaldehyde
Substrates and products: 3-azidopropanal + 2 acetaldehyde -> (4R,6R)-6-(2-azidoethyl)-4-hydroxyoxan-2-one + 2 H+; D-2-deoxyribose -> glyceraldehyde + acetaldehyde (good substrate for the S238D mutant, weak substrate for the wild-type enzyme)
KM: 0.64 mM for 2-deoxy-D-ribose 5-phosphate (pH 7.5, 25°C, wild-type); 4.3 mM for 2-deoxy-D-ribose 5-phosphate (pH 7.5, 25°C, S239E mutant); 33 mM for D-2-deoxyribose (pH 7.5, 25°C, R207E mutant); 39 mM for D-2-deoxyribose (pH 7.5, 25°C, S238D mutant); 57 mM for D-2-deoxyribose (pH 7.5, 25°C, wild-type); 61 mM for 2-deoxy-D-ribose 5-phosphate (pH 7.5, 25°C, S238D mutant); 63 mM for D-2-deoxyribose (pH 7.5, 25°C, K172E mutant); 67 mM for D-2-deoxyribose (pH 7.5, 25°C, S239E mutant)
kcat: 0.022 s-1 for D-2-deoxyribose (pH 7.5, 25°C, K172E mutant); 0.064 s-1 for D-2-deoxyribose (pH 7.5, 25°C, R207E mutant); 0.107 s-1 for D-2-deoxyribose (pH 7.5, 25°C, wild-type); 0.175 s-1 for D-2-deoxyribose (pH 7.5, 25°C, S239E mutant); 0.21 s-1 for D-2-deoxyribose (pH 7.5, 25°C, S238D mutant); 0.58 s-1 for 2-deoxy-D-ribose 5-phosphate (pH 7.5, 25°C, S238D mutant); 6.08 s-1 for 2-deoxy-D-ribose 5-phosphate (pH 7.5, 25°C, S238D mutant); 41 s-1 for 2-deoxy-D-ribose 5-phosphate (pH 7.5, 25°C, S239E mutant); 68 s-1 for 2-deoxy-D-ribose 5-phosphate (pH 7.5, 25°C, wild-type)
Variants: G205E (decreased activity towards the natural substrate); K172E (decreased activity towards the natural substrate); R207E (altered substrate specificity); S238D (altered substrate specificity); S239E (decreased activity towards the natural substrate)

Sasaki, M.; Mikami, Y.; Shimizu, S. Microbial production of 2-deoxyribose 5-phosphate from acetaldehyde and triosephosphate for the synthesis of 2'-deoxyribonucleosides (2003), Biosci. Biotechnol. Biochem., 67, 933-936.
Organisms: Klebsiella pneumoniae, Klebsiella pneumoniae B-4-4
Protein: B-4-4 [Klebsiella pneumoniae, Klebsiella pneumoniae B-4-4]
Substrates and products: 2-deoxy-D-ribose 5-phosphate <=> D-glyceraldehyde 3-phosphate + acetaldehyde [Klebsiella pneumoniae, Klebsiella pneumoniae B-4-4]
pH optimum: 9 [Klebsiella pneumoniae]
Temperature optimum: 30 °C [Klebsiella pneumoniae]

Han, T.K.; Zhu, Z.; Dao, M.L. Identification, molecular cloning, and sequence analysis of a deoxyribose aldolase in Streptococcus mutans GS-5 (2004), Curr. Microbiol., 48, 230-236.
Organisms: Streptococcus mutans, Streptococcus mutans GS-5
Protein: deoC (Q9AIP7) [Streptococcus mutans, Streptococcus mutans GS-5]
Natural substrates and products: involved in catalysis of deoxynucleosides [Streptococcus mutans, Streptococcus mutans GS-5]
Substrates and products: 2-deoxy-D-ribose 5-phosphate <=> D-glyceraldehyde 3-phosphate + acetaldehyde [Streptococcus mutans, Streptococcus mutans GS-5]
Molecular weight: 23300 Da (calculated from amino acid sequence) [Streptococcus mutans]
pI: 5.44 (calculated from amino acid sequence) [Streptococcus mutans]

Sakuraba, H.; Tsuge, H.; Shimoya, I.; Kawakami, R.; Goda, S.; Kawarabayasi, Y.; Katunuma, N.; Ago, H.; Miyano, M.; Ohshima, T. The first crystal structure of archaeal aldolase. Unique tetrameric structure of 2-deoxy-D-ribose-5-phosphate aldolase from the hyperthermophilic archaea Aeropyrum pernix (2003), J. Biol. Chem., 278, 10799-10806.
Organisms: Aeropyrum pernix
Protein: deoC (Q9Y948) (K1)
Substrates and products: 2-deoxy-D-ribose 5-phosphate <=> D-glyceraldehyde 3-phosphate + acetaldehyde
KM: 0.057 mM for 2-deoxy-D-ribose 5-phosphate (50°C, pH 6.5)
Specific activity: 4.5 µmol/min/mg (50°C)
Subunits: tetramer (4 * 24000, SDS-PAGE)
Molecular weight: 24000 Da (4 * 24000, SDS-PAGE); 93000 Da (gel-filtration)
Temperature optimum: 50 °C (assay at)
Thermal stability: 80 °C (no loss of activity after 60 min); 100 °C (no loss of activity after 10 min)
Organic solvents: Ethanol (stable up to 40% for 30 min at 50°C); Methanol (stable up to 50% for 30 min at 50°C); N,N-dimethylformamide (stable up to 50% for 30 min at 50°C)
Crystal structure: hanging drop vapor diffusion method
Cloning: expressen in Escherichia coli

Rashid, N.; Imanaka, H.; Fukui, T.; Atomi, H.; Imanaka, T. Presence of a novel phosphopentomutase and a 2-deoxyribose 5-phosphate aldolase reveals a metabolic link between pentoses and central carbon metabolism in the hyperthermophilic archaeon Thermococcus kodakaraensis (2004), J. Bacteriol., 186, 4185-4191.
Organisms: Thermococcus kodakarensis
Protein: deoC (Q877I0) (KOD1)
Natural substrates and products: 2-deoxy-D-ribose 5-phosphate -> D-glyceraldehyde 3-phosphate + acetaldehyde (presence of a novel phosphopentomutase and a 2-deoxyribose 5-phosphate aldolase reveals a metabolic link between pentoses and central carbon metabolism. Alternative route for pentose biosynthesis trough the function of the novel phosphopentomutase and a 2-deoxyribose 5-phosphate aldolase)
Substrates and products: 2-deoxy-D-ribose 5-phosphate -> D-glyceraldehyde 3-phosphate + acetaldehyde
Activators (+): citrate (enhances activity)
Inhibitors (-): Zn2+ (1 mM, 35% decrease in activity)
KM: 0.81 mM for 2-deoxy-D-ribose 5-phosphate (95°C)
kcat: 116 s-1 for 2-deoxy-D-ribose 5-phosphate (95°C)
Specific activity: 285 µmol/min/mg (pH 4.0, 95°C)
Subunits: dimer (2 * 24500, SDS-PAGE)
Molecular weight: 24500 Da (2 * 24500, SDS-PAGE); 53000 Da (gel filtration)
pH optimum: 4
Temperature optimum: 95 °C
Temperature range: 85-100 °C (85°C: about 35% of maximal activity, 100°C: about 95% of maximal activity)
Cloning: expression in Escherichia coli
Names used: DERA; TK2104

Lokanath, N.K.; Shiromizu, I.; Ohshima, N.; Nodake, Y.; Sugahara, M.; Yokoyama, S.; Kuramitsu, S.; Miyano, M.; Kunishima, N. Structure of aldolase from Thermus thermophilus HB8 showing the contribution of oligomeric state to thermostability (2004), Acta Crystallogr. Sect. D, 60, 1816-1823.
Organisms: Thermus thermophilus, Thermus thermophilus HB8 / ATCC 27634 / DSM 579
Protein: HB8 [Thermus thermophilus, Thermus thermophilus HB8 / ATCC 27634 / DSM 579]
Substrates and products: 2-deoxy-D-ribose 5-phosphate -> D-glyceraldehyde 3-phosphate + acetaldehyde [Thermus thermophilus, Thermus thermophilus HB8 / ATCC 27634 / DSM 579]
KM: 0.056 mM for 2-deoxy-D-ribose 5-phosphate (pH 7.4, 35°C) [Thermus thermophilus]; 0.075 mM for 2-deoxy-D-ribose 5-phosphate (pH 7.4, 25°C) [Thermus thermophilus]
kcat: 5 s-1 for 2-deoxy-D-ribose 5-phosphate (pH 7.4, 25°C) [Thermus thermophilus]; 11.4 s-1 for 2-deoxy-D-ribose 5-phosphate (pH 7.4, 35°C) [Thermus thermophilus]
Subunits: tetramer (in the crystal and in solution) [Thermus thermophilus]
Crystal structure: microbatch method, crystal structure of the enzyme and its complex with 2-deoxy-D-ribose 5-phosphate [Thermus thermophilus]
Purification: recombinant [Thermus thermophilus]
Names used: TtDERA [Thermus thermophilus]

Heine, A.; Luz, J.G.; Wong, C.H.; Wilson, I.A. Analysis of the class I aldolase binding site architecture based on the crystal structure of 2-deoxyribose-5-phosphate aldolase at 0.99A resolution (2004), J. Mol. Biol., 343, 1019-1034.
Organisms: Escherichia coli
Protein: deoC (P0A6L0)
Crystal structure: crystals of native wild-type enzyme and SeMet enzyme are grown by vapor-diffusion sitting drop method, analysis of the class I aldolase binding site architecture based on the crystal structure of 2-deoxyribose-5-phosphate aldolase at 0.99 A resolution
Names used: DERA

Liu, J.; Hsu, C.C.; Wong, C.H. Sequential aldol condensation catalyzed by DERA mutant Ser238Asp and a formal total synthesis of atorvastatin (2004), Tetrahedron Lett., 45, 2439-2441.
Organisms: Escherichia coli
Substrates and products: 3-azidopropionaldehyde + acetaldehyde -> (4R,6R)-4-hydroxy-6-(2-triaz-2-en-1-ylethyl)tetrahydro-2H-pyran-2-one (no activity with wild-type enzyme, mutant enzyme S238D gives 35% yield of the sequential aldol condensation product); 3-chloropropionaldehyde + acetaldehyde -> (4R,6S)-6-(2-chloroethyl)-4-hydroxytetrahydro-2H-pyran-2-one (wild type enzyme gives 25% yield of the sequential aldol condensation product, mutant enzyme S238D gives 43% yield of the sequential aldol condensation product); no activity with 3-nitropropionaldehyde + acetaldehyde, wild-type enzyme and mutant enzyme S238D
Variants: S238D (mutant enzyme shows great improvement in catalytic activity towards sequential aldol reactions, mutant enzyme has wider specificity than wild-type enzyme, mutant enzyme shows activity with 3-azidopropionaldehyde and acetaldehyde, wild-type enzyme shows no activity)
Application: synthesis (mutant D-2-deoxyribose-5-phosphate aldolase Ser238Asp is used to prepare beta-hydroxy-delta lactol synthons and tert-butyl [(4R,6R)-6-aminoethyl-2,2-dimethyl-1,3-dioxn-4-yl]acetate, a key intermediate for atorvastatin synthesis)
Names used: D-2-deoxyribose-5-phosphate aldolase; DERA

Sakuraba, H.; Yoneda, K.; Yoshihara, K.; Satoh, K.; Kawakami, R.; Uto, Y.; Tsuge, H.; Takahashi, K.; Hori, H.; Ohshima, T. Sequential aldol condensation catalyzed by hyperthermophilic 2-deoxy-D-ribose-5-phosphate aldolase (2007), Appl. Environ. Microbiol., 73, 7427-7434.
Organisms: Pyrobaculum aerophilum, Thermotoga maritima
Substrates and products: 2-deoxy-D-ribose 5-phosphate -> D-glyceraldehyde 3-phosphate + acetaldehyde [Thermotoga maritima, Pyrobaculum aerophilum]
Inhibitors (-): acetaldehyde (the wild type enzyme is highly resistant to high concentrations of acetaldehyde, whereas the recombinant DERA is almost completely inactivated after a 2 h exposure at 25°C) [Pyrobaculum aerophilum]; acetaldehyde (the wild type enzyme is highly resistant to high concentrations of acetaldehyde) [Thermotoga maritima]
IC50: 0.3 mM for acetaldehyde (after 20 h at 25°C) [Thermotoga maritima, Pyrobaculum aerophilum]
KM: 0.02 mM for 2-deoxy-D-ribose 5-phosphate (native enzyme at 25°C in 0.1 M imidazole-HCl (pH 6.5)) [Thermotoga maritima]; 0.066 mM for 2-deoxy-D-ribose 5-phosphate (native enzyme at 25°C in 0.1 M sodium acetate (pH 6.0)) [Pyrobaculum aerophilum]; 0.23 mM for 2-deoxy-D-ribose 5-phosphate (recombinant enzyme at 25°C in triethanolamine-HCl (pH 7.5)) [Pyrobaculum aerophilum]
Specific activity: 0.25 µmol/min/mg (native enzyme, at 25°C) [Pyrobaculum aerophilum]; 1 µmol/min/mg (native enzyme, at 25°C) [Thermotoga maritima]; 58 µmol/min/mg (recombinant enzyme, at 25°C) [Pyrobaculum aerophilum]
Subunits: dimer (x-ray crystallography) [Pyrobaculum aerophilum]
pH optimum: 6 (native enzyme) [Pyrobaculum aerophilum]; 6.5 [Thermotoga maritima]; 7 (recombinant enzyme) [Pyrobaculum aerophilum]
pH stability: 5-11 (the native enzyme is extremely pH stable and shows no loss of activity when heated for 30 min at 50°C at pH levels ranging from 5 to 11) [Thermotoga maritima, Pyrobaculum aerophilum]; 5.5 (the recombinant enzyme shows significant loss of activity at pH less than 5.5) [Pyrobaculum aerophilum]; 10 (the recombinant enzyme shows significant loss of activity at pH above 10) [Pyrobaculum aerophilum]
Thermal stability: 90-100 °C (retains full activity when heated for 10 min at 90°C, at 100°C the activity is largely unchanged) [Pyrobaculum aerophilum]; 90-100 °C (retains full activity when heated for 10 min at 90°C, at 100°C, however, the activity is almost completely lost) [Thermotoga maritima]
Crystal structure: hanging drop vapour diffusion method with 20% (w/v) polyethylene glycol 1000, 0.2 M zinc acetate, and 0.1 M acetate buffer (pH 4.5) [Pyrobaculum aerophilum]
Cloning: expressed in Escherichia coli strain BL21(DE3) [Pyrobaculum aerophilum]
Purification: Superdex 200 gel filtration and DEAE-Toyopearl column chromatography [Thermotoga maritima, Pyrobaculum aerophilum]
Names used: 2-deoxy-D-ribose-5-phosphate aldolase [Thermotoga maritima, Pyrobaculum aerophilum]; DERA [Thermotoga maritima, Pyrobaculum aerophilum]